Curated chemical-gene interactions, Comparative Toxicogenomics Database
Organism: Sus scrofa

The compound affects the expression of protein:
- CD40, CD40LG (PMID 15964915)
- ESR1, ESR2 (PMID 15653758)

The compound affects the expression of mRNA:
- F3, TFPI (PMID 15964915)
- NOS3 (PMID 15653758)

The compound affects the secretion of protein:
- MMP2 (PMID 15653758)

The compound results in decreased expression of mRNA:
- NOS3 (PMID 16680078)

The compound results in decreased expression of protein:
- NOS3 (PMID 16680078)

The compound results in increased phosphorylation of protein:
- NOS3 (PMID 16680078)

Interactions in context:
- the compound affects the secretion of [PDGFB protein binds to PDGFB protein] (PMID 15653758)

Compound: Estrogens, Conjugated (USP) (MeSH D004966)
